Pathway figure: Hijacking of a receptor kinase–driven pathway by a wheat fungal pathogen leads to disease
Paper: The hijacking of a receptor kinase–driven pathway by a wheat fungal pathogen leads to disease. Gongjun Shi, et al. Sci Adv. 2016 Oct;2(10):e1600822. PMC5091353, Fig. 4
Automatic matches of the figure's words to Homo sapiens gene names (unchecked): MAPK13, MAPK12, MAPK1, MAPK9, SPINK5, MAPK14, MAPK10, MAPK11, MAPK8, MAPK3

Caption: The SnTox1 and SnToxA proteins are secreted by the fungus. SnToxA is internalized into the cell (), but SnTox1 is not (). Upon recognition of SnTox1 and SnToxA by the Snn1 and Tsn1 proteins, respectively, signaling leading to up-regulation of defense response pathways and events resulting in programmed cell death (, ) ultimately provide a means for the pathogen to gain nutrients and reproduce. Plants with either Tsn1 or Snn1 are susceptible, and plants with both genes experience even higher levels of disease (). Elimination of both genes renders the plant resistant.
